Biosynthesis pathways of menaquinone in isoforms from Bacillus subtilis, Saccharomyces cerevisiae and S
New aspects of microbial vitamin K2 production by expanding the product spectrum. Zimeng Zhang, et al. Microb Cell Fact. 2021;20:84. PMC8042841, F1

The biosynthesis pathways of menaquinone in isoforms from Bacillus subtilis, Saccharomyces cerevisiae and S. coelicolor [, , ]. Menaquinone biosynthesis is a complex process involving multiple metabolic pathways, such as glycolysis, the pentose phosphate pathway, the shikimate pathway, the MEP or MVA pathway, as well as the classical MK pathway or futalosine pathway. a The important intermediates chorismate and polyisoprene are synthesized from the precursors G3P, pyruvate and E4P. b The classical pathway and the futalosine pathway for the biosynthesis of menaquinone. Enzymes are displayed in different colors in different pathways. Red typeface indicates several important intermediate metabolites

Candidate Homo sapiens genes, from OCR of the figure and alias matching: TKT, RASA1, PHKA2, PAEP, MANF, HMGB1, HMGB2, MEN1, ENAH
